Hypothetical Model of RASSF1C action in lung cancer cells: we hypothesize that RASSF1C in part activates the MEK-ERK1/2 pathway which controls a wide variety of genes that promote cell division and proliferation
RASSF1C modulates the expression of a stem cell renewal gene, PIWIL1. Mark E Reeves, et al. BMC Res Notes. 2012;5:239-239. PMC3512503, F8

Hypothetical Model of RASSF1C action in lung cancer cells: we hypothesize that RASSF1C in part activates the MEK-ERK1/2 pathway which controls a wide variety of genes that promote cell division and proliferation. The model proposes a mechanism through which RASSF1C may impact PIWIL1 expression. Since PIWIL1 is widely over-expressed in tumors compared to normal tissue, it may have important functions in cancer initiation, maintenance, or progression. PIWI-like proteins interact with PIWI-interacting RNA molecules (piRNAs) to form complexes that regulate transcriptional and translational repression leading to inhibition of apoptosis and stimulation of cell division and proliferation. Up-regulation of PIWIL1gene expression by RASSF1C is a novel and exciting discovery, suggesting a potential role for RASSF1C in early lung cancer development and progression.

Text mining of the figure suggests these Homo sapiens genes: KRAS, HRAS, MAP2K1, NRAS, MAP2K2, MAPK1, MAPK3
